Organism: Salmonella paratyphi C (strain RKS4594)

Sub-pathway: L-seryl-tRNA(Sec) from L-serine and tRNA(Sec)
Step 1 of 1: Serine--tRNA ligase, gene serS (SPC_0963), UniProt C0PXT0, EC 6.1.1.11
  tRNA(Ser) + L-serine + ATP = L-seryl-tRNA(Ser) + AMP + diphosphate + H(+) [RHEA:12292]
  tRNA(Sec) + L-serine + ATP = L-seryl-tRNA(Sec) + AMP + diphosphate + H(+) [RHEA:42580]
  Location: Cytoplasm
  Function: Catalyzes the attachment of serine to tRNA(Ser). Is also able to aminoacylate tRNA(Sec) with serine, to form the misacylated tRNA L-seryl-tRNA(Sec), which will be further converted into selenocysteinyl-tRNA(Sec).
  Evidence for the pathway: by sequence model

Sub-pathway: selenocysteinyl-tRNA(Sec) from L-seryl-tRNA(Sec) (bacterial route)
Step 1 of 1: L-seryl-tRNA(Sec) selenium transferase, gene selA (SPC_3763), UniProt C0Q1E4, EC 2.9.1.1
  L-seryl-tRNA(Sec) + selenophosphate + H(+) = L-selenocysteinyl-tRNA(Sec) + phosphate [RHEA:22728]
  Cofactors: pyridoxal 5'-phosphate
  Location: Cytoplasm
  Evidence for the pathway: by sequence model

Pathway: selenocysteinyl-tRNA(Sec) biosynthesis (aminoacyl-trna biosynthesis) in Salmonella paratyphi C (strain RKS4594).
